A mathematical model


Rules and equations
- d(V_membrane)/dt = (-1) / Cm * (i_Stim + i_K1 + i_to + i_Kr + i_Ks + i_K_ATP + i_K_ACh + i_NaK + i_Na + i_b_Na + i_p_Na + i_Ca_L_Na_cyt + i_Ca_L_Na_ds + i_NaCa_cyt + i_NaCa_ds + i_Ca_L_Ca_cyt + i_Ca_L_Ca_ds + i_Ca_L_K_cyt + i_Ca_L_K_ds + i_b_Ca + i_stretch)
- d(xr1)/dt = alpha_xr1 * (1 - xr1) - beta_xr1 * xr1
- d(xr2)/dt = alpha_xr2 * (1 - xr2) - beta_xr2 * xr2
- d(xs)/dt = alpha_xs * (1 - xs) - beta_xs * xs
- d(m)/dt = alpha_m * (1 - m) - beta_m * m
- d(h)/dt = alpha_h * (1 - h) - beta_h * h
- d(d)/dt = speed_d * (alpha_d * (1 - d) - beta_d * d)
- d(f)/dt = speed_f * (alpha_f * (1 - f) - beta_f * f)
- d(f2)/dt = 1 - 1 * (Ca_i_L_type_Ca_channel_f2_gate / (Km_f2 + Ca_i_L_type_Ca_channel_f2_gate) + f2)
- d(f2ds)/dt = R_decay * (1 - (Ca_ds_L_type_Ca_channel_f2ds_gate / (Km_f2ds + Ca_ds_L_type_Ca_channel_f2ds_gate) + f2ds))
- d(s)/dt = alpha_s * (1 - s) - beta_s * s
- d(r)/dt = 333 * (1 / (1 + exp((-(V_transient_outward_current_r_gate + 4)) / 5)) - r)
- d(x_ACh)/dt = alpha_ACh * (1 - x_ACh) - beta_ACh * x_ACh
- d(ActFrac)/dt = PrecFrac * SpeedRel * ActRate - ActFrac * SpeedRel * InactRate
- d(ProdFrac)/dt = ActFrac * SpeedRel * InactRate - SpeedRel * 1 * ProdFrac
- d(Na_i)/dt = (-1) / (1 * V_i * F) * (i_Na + i_p_Na + i_b_Na + 3 * i_NaK + 3 * i_NaCa_cyt + i_Ca_L_Na_cyt + i_Ca_L_Na_ds)
- d(K_i)/dt = (-1) / (1 * V_i * F) * (i_K1 + i_Kr + i_Ks + i_Ca_L_K_cyt + i_Ca_L_K_ds + i_to - 2 * i_NaK)
- d(Ca_i_intracellular_calcium_concentration)/dt = (-1) / (2 * 1 * V_i * F) * (i_Ca_L_Ca_cyt + i_b_Ca - 2 * i_NaCa_cyt - 2 * i_NaCa_ds) + Ca_ds_intracellular_calcium_concentration * V_ds_ratio * Kdecay + i_rel * V_rel_ratio / V_i_ratio - Ca_Calmod - Ca_Trop - i_up
- d(Ca_ds_intracellular_calcium_concentration)/dt = (-1) * i_Ca_L_Ca_ds / (2 * 1 * V_ds_ratio * V_i * F) - Ca_ds_intracellular_calcium_concentration * Kdecay
- d(Ca_up)/dt = V_i_ratio / V_up_ratio * i_up - i_trans
- d(Ca_rel)/dt = V_up_ratio / V_rel_ratio * i_trans - i_rel
- d(Ca_Calmod)/dt = alpha_Calmod * Ca_i_intracellular_calcium_concentration * (Calmod - Ca_Calmod) - beta_Calmod * Ca_Calmod
- d(Ca_Trop)/dt = alpha_Trop * Ca_i_intracellular_calcium_concentration * (Trop - Ca_Trop) - beta_Trop * Ca_Trop
- d(light_chain)/dt = KCont1 * XCont1^2 * XCont2 * (1 - light_chain) - KCont2 * light_chain
- d(cross_bridge)/dt = KCont3 * light_chain * (1 - cross_bridge) - KCont4 * cross_bridge
- d(V_fibro)/dt = (-(i_fibro + i_fibro_junct)) / c_fibro
- i_Stim = {stim_amplitude if time >= stim_start and time <= stim_end and time - stim_start - floor((time - stim_start) / stim_period) * stim_period <= stim_duration; otherwise 0}
- E_Na = R * T / F * ln(Na_o / Na_i)
- E_K = R * T / F * ln(K_o / K_i)
- E_Ks = R * T / F * ln((K_o + P_kna * Na_o) / (K_i + P_kna * Na_i))
- E_Ca = 0.5 * R * T / F * ln(Ca_o / Ca_i_intracellular_calcium_concentration)
- E_mh = R * T / F * ln((Na_o + 0.12 * K_o) / (Na_i + 0.12 * K_i))
- i_K1 = g_K1 * K_o / (K_o + K_mk1) * (V_membrane - E_K) / (1 + exp((V_membrane - E_K - 10) * F * 1.25 / (R * T)))
- i_Kr = (g_Kr1 * xr1 + g_Kr2 * xr2) * 1 / (1 + exp((V_membrane + 9) / 22.4)) * (V_membrane - E_K)
- alpha_xr1 = 50 / (1 + exp((-(V_rapid_delayed_rectifier_potassium_current_xr1_gate - 5)) / 9))
- beta_xr1 = 0.05 * exp((-(V_rapid_delayed_rectifier_potassium_current_xr1_gate - 20)) / 15)
- alpha_xr2 = 50 / (1 + exp((-(V_rapid_delayed_rectifier_potassium_current_xr2_gate - 5)) / 9))
- beta_xr2 = 0.4 * exp(-((V_rapid_delayed_rectifier_potassium_current_xr2_gate + 30) / 30)^3)
- i_Ks = g_Ks * xs^2 * (V_membrane - E_Ks)
- alpha_xs = 14 / (1 + exp((-(V_slow_delayed_rectifier_potassium_current_xs_gate - 40)) / 9))
- beta_xs = 1 * exp((-V_slow_delayed_rectifier_potassium_current_xs_gate) / 45)
- i_K_ATP = g_K_ATP * (V_membrane + 80) / (1 + (ATP / K_ATP)^2)
- i_KNa = g_K_Na * Na_i / (Na_i + K_kna) * (V_membrane - E_K)
- i_Na = g_Na * m^3 * h * (V_membrane - E_mh)
- E0_m = V_fast_sodium_current_m_gate + 41
- alpha_m = {2000 if abs(E0_m) < delta_m; otherwise 200 * E0_m / (1 - exp((-0.1) * E0_m))}
- beta_m = 8000 * exp((-0.056) * (V_fast_sodium_current_m_gate + 66))
- alpha_h = 20 * exp((-0.125) * (V_fast_sodium_current_h_gate + 75))
- beta_h = 2000 / (1 + 320 * exp((-0.1) * (V_fast_sodium_current_h_gate + 75)))
- i_p_Na = g_pna * 1 / (1 + exp((-(V_membrane + 52)) / 8)) * (V_membrane - E_Na)
- i_b_Na = g_bna * (V_membrane - E_Na)
- i_Ca_L_Ca_cyt = (1 - FrICa) * 4 * P_Ca_L * d * f * f2 * (V_membrane - 50) * F / (R * T) / (1 - exp((-(V_membrane - 50)) * F * 2 / (R * T))) * (Ca_i_intracellular_calcium_concentration * exp(100 * F / (R * T)) - Ca_o * exp((-(V_membrane - 50)) * F * 2 / (R * T)))
- i_Ca_L_K_cyt = (1 - FrICa) * P_CaK * P_Ca_L * d * f * f2 * (V_membrane - 50) * F / (R * T) / (1 - exp((-(V_membrane - 50)) * F / (R * T))) * (K_i * exp(50 * F / (R * T)) - K_o * exp((-(V_membrane - 50)) * F / (R * T)))
- i_Ca_L_Na_cyt = (1 - FrICa) * P_CaNa * P_Ca_L * d * f * f2 * (V_membrane - 50) * F / (R * T) / (1 - exp((-(V_membrane - 50)) * F / (R * T))) * (Na_i * exp(50 * F / (R * T)) - Na_o * exp((-(V_membrane - 50)) * F / (R * T)))
- i_Ca_L_Ca_ds = FrICa * 4 * P_Ca_L * d * f * f2ds * (V_membrane - 50) * F / (R * T) / (1 - exp((-(V_membrane - 50)) * F * 2 / (R * T))) * (Ca_i_intracellular_calcium_concentration * exp(100 * F / (R * T)) - Ca_o * exp((-(V_membrane - 50)) * F * 2 / (R * T)))
- i_Ca_L_K_ds = FrICa * P_CaK * P_Ca_L * d * f * f2ds * (V_membrane - 50) * F / (R * T) / (1 - exp((-(V_membrane - 50)) * F / (R * T))) * (K_i * exp(50 * F / (R * T)) - K_o * exp((-(V_membrane - 50)) * F / (R * T)))
- i_Ca_L_Na_ds = FrICa * P_CaNa * P_Ca_L * d * f * f2ds * (V_membrane - 50) * F / (R * T) / (1 - exp((-(V_membrane - 50)) * F / (R * T))) * (Na_i * exp(50 * F / (R * T)) - Na_o * exp((-(V_membrane - 50)) * F / (R * T)))
- i_Ca_L = i_Ca_L_Ca_cyt + i_Ca_L_K_cyt + i_Ca_L_Na_cyt + i_Ca_L_Ca_ds + i_Ca_L_K_ds + i_Ca_L_Na_ds
- E0_d = V_L_type_Ca_channel_d_gate + 24 - 5
- alpha_d = {120 if abs(E0_d) < 0.0001; otherwise 30 * E0_d / (1 - exp((-E0_d) / 4))}
- beta_d = {120 if abs(E0_d) < 0.0001; otherwise 12 * E0_d / (exp(E0_d / 10) - 1)}
- E0_f = V_L_type_Ca_channel_f_gate + 34
- alpha_f = {25 if abs(E0_f) < delta_f; otherwise 6.25 * E0_f / (exp(E0_f / 4) - 1)}
- beta_f = 12 / (1 + exp((-1) * (V_L_type_Ca_channel_f_gate + 34) / 4))
- i_b_Ca = g_bca * (V_membrane - E_Ca)
- i_to = g_to * (g_tos + s * (1 - g_tos)) * r * (V_membrane - E_K)
- alpha_s = 0.033 * exp((-V_transient_outward_current_s_gate) / 17)
- beta_s = 33 / (1 + exp((-0.125) * (V_transient_outward_current_s_gate + 10)))
- i_K_ACh = g_KACh * K_o / (K_o + K_mk1) * x_ACh * 1 / (1 + (K_D / ACh)^2) * (V_membrane - E_K) / (1 + exp(2 * F * (V_membrane - (E_K + 10)) / (R * T)))
- i_NaK = i_NaK_max * K_o / (K_mK + K_o) * Na_i / (K_mNa + Na_i)
- i_NaCa_cyt = (1 - FRiNaCa) * k_NaCa * (exp(gamma * (n_NaCa - 2) * V_membrane * F / (R * T)) * Na_i^n_NaCa * Ca_o - exp((gamma - 1) * (n_NaCa - 2) * V_membrane * F / (R * T)) * Na_o^n_NaCa * Ca_i_intracellular_calcium_concentration) / ((1 + d_NaCa * (Ca_i_intracellular_calcium_concentration * Na_o^n_NaCa + Ca_o * Na_i^n_NaCa)) * (1 + Ca_i_intracellular_calcium_concentration / 0.0069))
- i_NaCa_ds = FRiNaCa * k_NaCa * (exp(gamma * (n_NaCa - 2) * V_membrane * F / (R * T)) * Na_i^n_NaCa * Ca_o - exp((gamma - 1) * (n_NaCa - 2) * V_membrane * F / (R * T)) * Na_o^n_NaCa * Ca_ds_intracellular_calcium_concentration) / ((1 + d_NaCa * (Ca_ds_intracellular_calcium_concentration * Na_o^n_NaCa + Ca_o * Na_i^n_NaCa)) * (1 + Ca_ds_intracellular_calcium_concentration / 0.0069))
- i_NaCa = i_NaCa_cyt + i_NaCa_ds
- K_1 = K_cyca * K_xcs / K_srca
- K_2 = Ca_i_intracellular_calcium_concentration + Ca_up * K_1 + K_cyca * K_xcs + K_cyca
- i_up = Ca_i_intracellular_calcium_concentration / K_2 * alpha_up - Ca_up * K_1 / K_2 * beta_up
- i_trans = 50 * (Ca_up - Ca_rel)
- VoltDep = exp(0.08 * (V_membrane - 40))
- CaiReg = Ca_i_intracellular_calcium_concentration / (Ca_i_intracellular_calcium_concentration + K_m_Ca_cyt)
- CadsReg = Ca_ds_intracellular_calcium_concentration / (Ca_ds_intracellular_calcium_concentration + K_m_Ca_ds)
- RegBindSite = CaiReg + (1 - CaiReg) * CadsReg
- ActRate = 0 * VoltDep + 500 * RegBindSite^2
- InactRate = 60 + 500 * RegBindSite^2
- SpeedRel = {5 if V_membrane < -50; otherwise 1}
- SRLeak = {K_leak_rate * exp(gama_SR_IT * isometric_tension) if isometric_tension > 0; otherwise K_leak_rate * exp(gama_SR_SL * sarcomere_length)}
- PrecFrac = 1 - ActFrac - ProdFrac
- i_rel = ((ActFrac / (ActFrac + 0.25))^2 * K_m_rel + SRLeak) * Ca_rel
- V_Cell = 3.14159 * (radius / 1000)^2 * length / 1000
- V_i_ratio = 1 - V_e_ratio - V_up_ratio - V_rel_ratio
- V_i = V_Cell * V_i_ratio
- alpha_Trop = KTrop * exp(gama_Trop_SL * sarcomere_length)
- XCont2 = Ca_Calmod / Calmod
- XCont1 = Ca_Trop / Trop
- tension_rest = 0.0002 * exp(2 * sarcomere_length)
- tension_active = {1 - exp((-3) * (sarcomere_length - 1)) if sarcomere_length > 1; otherwise 0}
- overlap = {1 - 0.625 * (sarcomere_length - 2) if sarcomere_length > 2; otherwise 1}
- cross_bridge_availability = tension_active * overlap * cross_bridge_density
- isometric_tension = cross_bridge * cross_bridge_availability + tension_rest
- f_stretch = {1 / (1 + exp((-2) * gama_SAC_IT * (isometric_tension - ITHST))) if isometric_tension > 0; otherwise 1 / (1 + exp((-2) * gama_SAC_SL * (sarcomere_length - SLHST)))}
- i_Ca_stretch = g_Ca_stretch * f_stretch * (V_membrane - E_Ca)
- i_Na_stretch = g_Na_stretch * f_stretch * (V_membrane - E_Na)
- i_K_stretch = g_K_stretch * f_stretch * (V_membrane - E_K)
- i_An_stretch = g_An_stretch * f_stretch * (V_membrane - E_An_stretch)
- i_stretch = i_Ca_stretch + i_Na_stretch + i_K_stretch + i_An_stretch
- i_fibro = g_fibro * (V_fibro + 20) + g_fibro_stretch * (V_fibro - E_fibro_stretch)
- i_fibro_junct = (-g_fibro_junct) * (V_membrane - V_fibro)

Parameters
V_membrane (V) = -92.8493; R = 8314.47; T = 310; F = 96485.3; Cm = 9.5e-05; stim_start = 0.1; stim_end = 10000; stim_period = 1; stim_duration = 0.003; stim_amplitude = -3; P_kna = 0.03; K_mk1 = 10
g_K1 = 0.5; g_Kr1 = 0.0021; g_Kr2 = 0.0013; xr1 = 1.03e-05; V_rapid_delayed_rectifier_potassium_current_xr1_gate (V); time_rapid_delayed_rectifier_potassium_current_xr1_gate (time); xr2 = 2e-07; V_rapid_delayed_rectifier_potassium_current_xr2_gate (V); time_rapid_delayed_rectifier_potassium_current_xr2_gate (time); g_Ks = 0.0026; xs = 0.001302; V_slow_delayed_rectifier_potassium_current_xs_gate (V)
time_slow_delayed_rectifier_potassium_current_xs_gate (time); g_K_ATP = 0; K_ATP = 0.1; ATP = 0; g_K_Na = 0; K_kna = 20; g_Na = 2.5; m = 0.0016203; V_fast_sodium_current_m_gate (V); time_fast_sodium_current_m_gate (time); delta_m = 1e-05; h = 0.994404
V_fast_sodium_current_h_gate (V); time_fast_sodium_current_h_gate (time); g_pna = 0.004; g_bna = 0.0006; P_Ca_L = 0.1; P_CaK = 0.002; P_CaNa = 0.01; Km_f2 = 100000; Km_f2ds = 0.001; R_decay = 20; FrICa = 1; d = 0
V_L_type_Ca_channel_d_gate (V); time_L_type_Ca_channel_d_gate (time); speed_d = 3; f = 1; V_L_type_Ca_channel_f_gate (V); time_L_type_Ca_channel_f_gate (time); speed_f = 0.3; delta_f = 0.0001; f2 = 0.93492; Ca_i_L_type_Ca_channel_f2_gate (Ca_i); V_L_type_Ca_channel_f2_gate (V); time_L_type_Ca_channel_f2_gate (time)
f2ds = 0.965196; Ca_ds_L_type_Ca_channel_f2ds_gate (Ca_ds); V_L_type_Ca_channel_f2ds_gate (V); time_L_type_Ca_channel_f2ds_gate (time); g_bca = 0.00025; g_to = 0.005; g_tos = 0; s = 0.994865; V_transient_outward_current_s_gate (V); time_transient_outward_current_s_gate (time); r = 0; V_transient_outward_current_r_gate (V)
time_transient_outward_current_r_gate (time); g_KACh = 0; ACh = 5; K_D = 0.00013; x_ACh = 0; alpha_ACh = 0.5; beta_ACh = 0.5; time_ACh_dependent_potassium_current_xACh_gate (time); i_NaK_max = 0.7; K_mK = 1; K_mNa = 40; k_NaCa = 0.0005
n_NaCa = 3; d_NaCa = 0; gamma = 0.5; FRiNaCa = 0.001; K_cyca = 0.0003; K_xcs = 0.4; K_srca = 0.5; alpha_up = 0.4; beta_up = 0.03; K_leak_rate = 0.005; K_m_rel = 250; K_m_Ca_cyt = 0.0005
K_m_Ca_ds = 0.01; ActFrac = 0.001914; ProdFrac = 0.285457; gama_SR_SL = 2.5; gama_SR_IT = 2.5; Na_o = 140; Na_i = 7.33212; Ca_o = 2; K_o = 4; K_i = 136.564; Ca_i_intracellular_calcium_concentration (Ca_i) = 1.4e-05; Ca_ds_intracellular_calcium_concentration (Ca_ds) = 1.88e-05
Ca_up = 0.453189; Ca_rel = 0.448193; Ca_Calmod = 0.0005555; Ca_Trop = 0.0002; Calmod = 0.02; Trop = 0.05; alpha_Calmod = 100000; beta_Calmod = 50; beta_Trop = 200; gama_Trop_SL = 1.5; KTrop = 5000; radius = 12
length = 74; V_ds_ratio = 0.1; V_rel_ratio = 0.1; V_e_ratio = 0.4; V_up_ratio = 0.01; Kdecay = 10; light_chain = 3.32e-05; cross_bridge = 8.09e-05; KCont1 = 12000; KCont2 = 100; KCont3 = 60; KCont4 = 25
sarcomere_length = 2; cross_bridge_density = 0.05; gama_SAC_SL = 2.5; gama_SAC_IT = 2.5; SLHST = 2; ITHST = 1; g_Ca_stretch = 0.01; g_K_stretch = 0.01; g_Na_stretch = 0.01; g_An_stretch = 0.01; E_An_stretch = -20; g_fibro_junct = 0.00029
g_fibro = 0.0002; c_fibro = 1e-05; g_fibro_stretch = 0; E_fibro_stretch = 0; V_fibro = -20

This is Noble1998_VentricularCellModel_ModelC (BioModels MODEL1006230063).

Publication: PMID 9487284

This a model from the article:
Improved guinea-pig ventricular cell model incorporating a diadic space, IKr and IKs, and length- and tension-dependent processes.
Noble D, Varghese A, Kohl P, Noble P. Can J Cardiol 1998 Jan;14(1):123-34 9487284 ,
Abstract:
The guinea-pig ventricular cell model, originally developed by Noble et al in 1991, has been greatly extended to include accumulation and depletion of calcium in a diadic space between the sarcolemma and the sarcoplasmic reticulum where, according to contempory understanding, the majority of calcium-induced calcium release is triggered. The calcium in this space is also assumed to play the major role in calcium-induced inactivation of the calcium current. Delayed potassium current equations have been developed to include the rapid (IKr) and slow (IKs) components of the delayed rectifier current based on the data of of Heath and Terrar, along with data from Sanguinetti and Jurkiewicz. Length- and tension-dependent changes in mechanical and electrophysiological processes have been incorporated as described recently by Kohl et al. Drug receptor interactions have started to be developed, using the sodium channel as the first target. The new model has been tested against experimental data on action potential clamp, and on force-interval and duration-interval relations; it has been found to reliably reproduce experimental observations.
This model was taken from the CellML repository and automatically converted to SBML.
The original model was: Noble D, Varghese A, Kohl P, Noble P. (1998) - version=1.0
The original CellML model was created by:
Penny Noble
The University of Oxford